Autodegradation of Cdh1 by Cdh1:APC/C

Organism: Homo sapiens
Source: Reactome R-HSA-174084; GO: anaphase-promoting complex-dependent catabolic process (GO:0031145)

Part of: APC/C-mediated degradation of cell cycle proteins

Cdh1 is degraded by the APC/C during in G1 and G0. This auto-regulation may contribute to reducing the levels of Cdh1 levels during G1 and G0 (Listovsky et al., 2004).
References, PMID: 15029244

Steps in order:

Reaction 1: Multiubiquitination of APC/C-associated Cdh1
Cdh1 is multiubiquitinated by the APC/C:Cdh1 complex prior to degradation by the 26S proteasome.
Inputs: phospho-Cdh1:phospho-APC/C complex + 3 Ubiquitin
Outputs: multiubiquitinated Cdh1 associated with APC/C
Takes place in: nucleoplasm
Catalysed by: phospho-Cdh1:phospho-APC/C complex, ubiquitin-protein transferase activity (active unit: phosphorylated anaphase promoting complex (APC/C)) (EC 6.3.2.19)
Where:
  phospho-Cdh1:phospho-APC/C complex = complex of phosphorylated anaphase promoting complex (APC/C), p-FZR1
  phosphorylated anaphase promoting complex (APC/C) = complex of UBE2D1, UBE2E1, CDC27, ANAPC7, UBE2S, ANAPC2, ANAPC11, ANAPC15, ANAPC5, CDC23, ANAPC10, ANAPC16, CDC16, Cdc26, ANAPC4, UBE2C, ANAPC1
  p-FZR1: with phosphorylated residue
  Ubiquitin = any of RPS27A(1-76), UBA52(1-76), UBB(1-76), UBB(77-152), UBB(153-228), UBC(1-76), UBC(77-152), UBC(153-228), UBC(229-304), UBC(305-380), UBC(381-456), UBC(457-532), UBC(533-608), UBC(609-684)
  multiubiquitinated Cdh1 associated with APC/C = complex of 3 Ubiquitin, phospho-Cdh1:phospho-APC/C
  phospho-Cdh1:phospho-APC/C = complex of phosphorylated anaphase promoting complex (APC/C), p-FZR1
References, PMID: 15029244
Follows, from another pathway: Ubiquitination of cell cycle proteins targeted by the APC/C:Cdh1complex (in APC/C:Cdh1 mediated degradation of Cdc20 and other APC/C:Cdh1 targeted proteins in late mitosis/early G1)
Followed by: step 2

Reaction 2: Degradation of multiubiquitinated Cdh1
At the beginning of this reaction, 1 molecule of 'multiubiquitinated Cdh1 associated with APC/C' is present. At the end of this reaction, 1 molecule of 'phosphorylated anaphase promoting complex (APC/C)', and 3 molecules of 'ubiquitin' are present.
This reaction takes place in the 'nucleoplasm' and is mediated by the 'endopeptidase activity' of '26S proteasome'.
Inputs: multiubiquitinated Cdh1 associated with APC/C
Outputs: 3 Ubiquitin + phosphorylated anaphase promoting complex (APC/C)
Takes place in: nucleoplasm
Catalysed by: 26S proteasome, endopeptidase activity
Where:
  26S proteasome = complex of 20S CP, 19S regulatory particle
  20S CP = complex of 2 20S CP outer ring, 2 20S CP inner ring
  20S CP outer ring = complex of PSMA4, PSMA2, PSMA6, PSMA7, PSMA1, PSMA3, PSMA5
  20S CP inner ring = complex of PSMB6, PSMB2, PSMB5, PSMB3, PSMB1, PSMB7, PSMB4
  19S regulatory particle = complex of 19S RP base, 19S RP lid
  19S RP base = complex of PSMC2:PSMC1:PSMD2, PSMD1, RPT3:RPT6, RPT5:RPT4, ADRM1
  PSMC2:PSMC1:PSMD2 = complex of PSMD2, RPT1:RPT2
  RPT1:RPT2 = complex of PSMC1, PSMC2
  RPT3:RPT6 = complex of PSMC5, PSMC4
  RPT5:RPT4 = complex of PSMC6, PSMC3
  19S RP lid = complex of PSMD8, LP2
  LP2 = complex of 19S RP LP3, 19S RP Lid Module 1
  19S RP LP3 = complex of SEM1, PSMD3, PSMD6
  19S RP Lid Module 1 = complex of RPN8:RPN5:RPN9:RPN11, PSMD11
  RPN8:RPN5:RPN9:RPN11 = complex of PSMD7, PSMD13, PSMD12, PSMD14
References, PMID: 15029244

Members (54): ADRM1, ANAPC1, ANAPC10, ANAPC11, ANAPC15, ANAPC16, ANAPC2, ANAPC4, ANAPC5, ANAPC7, CDC16, CDC23, CDC26, CDC27, FZR1, PSMA1, PSMA2, PSMA3, PSMA4, PSMA5, PSMA6, PSMA7, PSMB1, PSMB2, PSMB3, PSMB4, PSMB5, PSMB6, PSMB7, PSMC1, PSMC2, PSMC3, PSMC4, PSMC5, PSMC6, PSMD1, PSMD11, PSMD12, PSMD13, PSMD14, PSMD2, PSMD3, PSMD6, PSMD7, PSMD8, RPS27A, SEM1, UBA52, UBB, UBC, UBE2C, UBE2D1, UBE2E1, UBE2S